MNXR115965: methionine synthase

Reaction: a 5-methyltetrahydrofolate (MNXM1101162) + L-homocysteine (MNXM123) = a tetrahydrofolate (MNXM13027) + L-methionine (MNXM738804)
Not balanced or not checked.
Compounds:
- a 5-methyltetrahydrofolate (MNXM1101162; metacycM:5-METHYL-THF-GLU-N), C20H23N7O5*, charge -1, SMILES [*]C(=O)CC[C@H](NC(=O)C1=CC=C(NC[C@H]2CNC3=C(C(=O)NC(N)=N3)N2C)C=C1)C(=O)[O-]
- L-homocysteine (MNXM123; chebi:58199), C4H9NO2S, charge 0, SMILES [NH3+][C@@H](CCS)C(=O)[O-]
- a tetrahydrofolate (MNXM13027; metacycM:THF-GLU-N), C19H21N7O5*, charge -1, SMILES [*]C(=O)CC[C@H](NC(=O)C1=CC=C(NC[C@H]2CNC3=C(N2)C(=O)NC(N)=N3)C=C1)C(=O)[O-]
- L-methionine (MNXM738804; chebi:57844), C5H11NO2S, charge 0, SMILES CSCC[C@H]([NH3+])C(=O)[O-]
EC numbers: 2.1.1.13 (methionine synthase)

The same reaction in each source database:
- MetaCyc HOMOCYSMETB12-RXN: L-homocysteine + a 5-methyltetrahydrofolate => L-methionine + a tetrahydrofolate
- ModelSEED rxn45139: Homocysteine + 5-METHYL-THF-GLU-N = L-Methionine + THF-GLU-N
